Reaction: dGTP + ADP = ATP + Deoxy-GDP
Not balanced or not checked.

The same reaction in each source database:
- ModelSEED: ATP + Deoxy-GDP = ADP + dGTP

Names: dGDP Kinase; JM_Cre_532; JM_Cre_534; JM_Cre_536; nucleoside-diphosphate kinase
EC numbers: 2.7.4.6 (nucleoside-diphosphate kinase)
Source identifiers: ModelSEED rxn34066, ModelSEED rxn34067, ModelSEED rxn34068
MetaNetX MNXR180540
